4-hydroxymandelate oxidase
Rhea reaction RHEA:41227

Enzyme classification: EC 1.1.3.46, 4-hydroxymandelate oxidase
Equation: (S)-4-hydroxymandelate + O2 = 4-hydroxyphenylglyoxylate + H2O2
Left side:
- (S)-4-hydroxymandelate: CHEBI:17210; formula C8H7O4, charge -1; SMILES O=C([O-])[C@@H](O)c1ccc(O)cc1
- O2 [dioxygen]: CHEBI:15379; formula O2, charge 0; SMILES O=O
Right side:
- 4-hydroxyphenylglyoxylate: CHEBI:58586; formula C8H5O4, charge -1; SMILES O=C([O-])C(=O)c1ccc(O)cc1
- H2O2 [hydrogen peroxide]: CHEBI:16240; formula H2O2, charge 0; SMILES OO
Reaction SMILES (left to right): O=C([O-])[C@@H](O)C1=CC=C(O)C=C1.O=O>>O=C([O-])C(=O)C1=CC=C(O)C=C1.[H]OO[H]
Status: approved, chemically balanced.
Gene Ontology function: GO:0003973 (S)-2-hydroxy-acid oxidase activity
Cross-references: KEGG R06633; MetaCyc RXN-15300
Specific form of: a (2S)-2-hydroxycarboxylate + O2 = a 2-oxocarboxylate + H2O2 (RHEA:16789)

Enzymes curated in Swiss-Prot (1 proteins, 1 organisms):
- Amycolatopsis orientalis (Nocardia orientalis): hmo, 4-hydroxymandelate oxidase (O52792; experimental; PMID:11137816, PMID:12240298)

Literature: PMID:12240298, PMID:11137816
